Galnt1 (MGI:MGI:894693)
GO-CAM causal activity model. Organism: Mus musculus.

Annotated activities:
- Galnt1 acts causally upstream of or within protein O-linked glycosylation [PMID 11278534]
- Galnt1 has polypeptide N-acetylgalactosaminyltransferase activity [PMID 12407114]